Regulator: LRRK2
Type: protein
Organism: Homo sapiens
Identifier: Q5S007
Protein name: Leucine-rich repeat serine/threonine-protein kinase 2

Targets:
1. LRRK2 up-regulates Autophagy (phenotype) (indirect). PMID 22012985
2. LRRK2 up-regulates DVL3 by binding. PMID 23754980
3. LRRK2 up-regulates AKT (protein family) by phosphorylation at Ser473. PMID 24916379, PMID 21658387
4. LRRK2 up-regulates AKT1 by phosphorylation at Ser473. PMID 24916379, PMID 21658387
5. LRRK2 up-regulates the activity of AP2M1 by phosphorylation at Thr156. PMID 34315807
6. LRRK2 up-regulates ARHGEF7 by phosphorylation at Thr127, Thr164. PMID 21048939
7. LRRK2 up-regulates the activity of BCL2 by phosphorylation at Thr56. PMID 25446991
8. LRRK2 up-regulates the activity of DNM1L by phosphorylation at Thr595. PMID 23813973
9. LRRK2 up-regulates the activity of EZR by phosphorylation. PMID 17447891
10. LRRK2 up-regulates LRRK2 by phosphorylation at Thr2031, Thr1969, Thr2035, Ser2032, Thr1967. PMID 20595391, PMID 19824698
11. LRRK2 up-regulates the activity of MAP2K3 by phosphorylation. PMID 20067578
12. LRRK2 up-regulates the activity of MAP3K5 by phosphorylation at Thr825. PMID 28888991
13. LRRK2 up-regulates the activity of MSN by phosphorylation at Thr558. PMID 8537411, PMID 17447891
14. LRRK2 up-regulates the activity of NLRC4 by phosphorylation at Ser533. PMID 28821568
15. LRRK2 up-regulates the activity of NSF by phosphorylation at Thr645. PMID 26758690
16. LRRK2 up-regulates the activity of RAB29 by phosphorylation at Thr71, Ser72. PMID 29212815
17. LRRK2 up-regulates the activity of RAB5B by phosphorylation at Thr6. PMID 25605758
18. LRRK2 up-regulates the activity of RAB8A by phosphorylation at Thr72. PMID 32227113
19. LRRK2 up-regulates the activity of RCAN1 by phosphorylation. PMID 28553204
20. LRRK2 up-regulates the activity of RDX by phosphorylation. PMID 17447891
21. LRRK2 up-regulates the activity of RIPK2 by phosphorylation at Ser176. PMID 27830463
22. LRRK2 up-regulates the activity of RPS15 by phosphorylation at Thr136. PMID 24725412
23. LRRK2 down-regulates ARFGAP1 by phosphorylation. PMID 22423108, PMID 22363216
24. LRRK2 down-regulates the activity of LARS1 by phosphorylation at Thr293. PMID 30411383
25. LRRK2 down-regulates LRRK2 by phosphorylation at Thr1491. PMID 19824698
26. LRRK2 down-regulates MAPT by phosphorylation. PMID 22303461
27. LRRK2 down-regulates the activity of PRDX3 by phosphorylation at Thr146. PMID 21850687
28. LRRK2 down-regulates the activity of PTK2 by phosphorylation at Thr474. PMID 26365310
29. LRRK2 down-regulates the activity of RAB10 by phosphorylation at Thr73. PMID 26824392
30. LRRK2 down-regulates SH3GL1 by phosphorylation. PMID 22998870
31. LRRK2 down-regulates SH3GL2 by phosphorylation at Ser75. PMID 22998870
32. LRRK2 down-regulates SNAPIN by phosphorylation at Thr117. PMID 23949442
33. LRRK2 down-regulates the activity of SNCA by phosphorylation at Ser129. PMID 19576176
34. LRRK2 acts, with unknown effect, on LRRK2 by phosphorylation at Ser1403, Thr1404, Thr1410. PMID 19824698
35. LRRK2 up-regulates the quantity of CADPS2 by transcriptional regulation (indirect). PMID 28647363